# Lymphocryptovirus mRNA export factor ICP27
KEGG ortholog K19454
Symbol: BMLF1

Functional classification
* KEGG Orthology (KO) > Brite Hierarchies > Viral protein families > Viral proteins
* Viral proteins > dsDNA viruses > Epstein-Barr virus (Human herpesvirus 4)

References
* Juillard F et al. Epstein-Barr virus protein EB2 contains an N-terminal transferable nuclear export signal that promotes nucleocytoplasmic export by directly binding TAP/NXF1. J Virol 83:12759-68 (2009) doi:10.1128/JVI.01276-09
